Organism: Bacillus cereus (strain B4264)

Sub-pathway: heme A from heme O
Step 1 of 1: Heme A synthase, gene ctaA (BCB4264_A4049), UniProt B7H6T3, EC 1.17.99.9
  Fe(II)-heme o + 2 A + H2O => Fe(II)-heme a + 2 AH2 [RHEA:63388]
  Cofactors: heme b
  Location: Cell membrane; Multi-pass membrane protein
  Evidence for the pathway: by sequence model

Pathway: heme A biosynthesis (porphyrin-containing compound metabolism) in Bacillus cereus (strain B4264).
